MNXR165400: 2-acylglycerophosphocholine O-acyltransferase

Reaction: a 2-acyl-sn-glycero-3-phosphocholine + an acyl-CoA = a 1,2-diacyl-sn-glycero-3-phosphocholine + CoA
Not balanced or not checked.
EC numbers: 2.3.1.62 (2-acylglycerophosphocholine O-acyltransferase)

The same reaction in each source database:
- Rhea 10332: a 2-acyl-sn-glycero-3-phosphocholine + an acyl-CoA = a 1,2-diacyl-sn-glycero-3-phosphocholine + CoA
